MNXR193491: reaction in the MetaNetX namespace

Reaction: GDP (MNXM1103285) + alpha-D-Col-(1->3)-[alpha-D-Col-(1->6)-]-alpha-D-Glc-(1->4)-alpha-D-Gal-(1->3)-alpha-D-GlcNAc-PP-Und (MNXM1132522) + H(+) (MNXM1) = alpha-D-Col-(1->3)-alpha-D-Glc-(1->4)-alpha-D-Gal-(1->3)-alpha-D-GlcNAc-PP-Und (MNXM1132521) + GDP-beta-L-colitose (MNXM18026)
Mass and charge balanced.
EC numbers: 2.4.1

The same reaction in each source database:
- MetaCyc RXN-21881: GDP-beta-colitose + alpha-D-Col-(1->3)-alpha-D-Glc-(1->4)-alpha-D-Gal-(1->3)-alpha-D-GlcNAc-PP-Und => GDP + alpha-D-Col-(1->3)-[alpha-D-Col-(1->6)-]-alpha-D-Glc-(1->4)-alpha-D-Gal-(1->3)-alpha-D-GlcNAc-PP-Und + H+
